MNXR184054: C-phycocyanin alpha-cysteine-84 phycocyanobilin lyase

Reaction: (2R,3E)-phycocyanobilin (MNXM1100591) + H(+) (MNXM1) + an [L-cysteine desulfurase] (MNXM6308) = Alpha-C-phycocyanin-PCB84 (MNXM1100987)
Mass and charge balanced.
EC numbers: 4.4.1.32 (C-phycocyanin alpha-cysteine-84 phycocyanobilin lyase)

The same reaction in each source database:
- ModelSEED rxn41438: Alpha-C-phycocyanin-PCB84 = L-Cysteine-Desulfurases + (2R,3E)-phycocyanobilin
